# Low Back Pain, Posterior Compartment
Organism: Homo sapiens
Source: DisGeNet, disease

Members (2):
1. PLAT, SPARC